D(-)-tartrate dehydratase (EC 4.2.1.81): catalytic mechanism

D-tartrate dehydratase (TarD), isolated from Bradyrhizobium japonicum, catalyses the dehydration of D-tartrate to oxaloacetate and water. TarD is a member of the mandelate racemase subgroup of the enolase superfamily.
Reference protein: D(-)-tartrate dehydratase, tarD (Q89FH0) of Bradyrhizobium diazoefficiens (strain JCM 10833 / BCRC 13528 / IAM 13628 / NBRC 14792 / USDA 110)
Reaction: D-tartrate(2-) (CHEBI:30927) => water (CHEBI:15377) + oxaloacetate(2-) (CHEBI:16452)

Catalytic residues:
- Asp213 (Asp213 in PDB 2dw7 chain A, CATH 3.20.20.120): metal ligand
- Glu265 (Glu265 in PDB 2dw7 chain A, CATH 3.20.20.120): metal ligand
- Glu239 (Glu239 in PDB 2dw7 chain A, CATH 3.20.20.120): metal ligand
- Asn55 (Asn55 in PDB 2dw7 chain A, CATH 3.30.390.10): electrostatic stabiliser
- Lys182 (Lys182 in PDB 2dw7 chain A, CATH 3.20.20.120): electrostatic stabiliser
- Lys184 (Lys184 in PDB 2dw7 chain A, CATH 3.20.20.120): proton acceptor, proton donor
- Asp292 (Asp292 in PDB 2dw7 chain A, CATH 3.20.20.120): electrostatic stabiliser, increase basicity, modifies pKa
- His322 (His322 in PDB 2dw7 chain A, CATH 3.20.20.120): proton acceptor, proton donor
- Glu341 (Glu341 in PDB 2dw7 chain A, CATH 3.20.20.120): electrostatic stabiliser

Mechanism proposal 1 (rating 3 of 3): Reaction mechanism is a simple extension of the two-step reaction catalysed by other members of the enolase superfamily: Lys-184 initiates the reaction by abstraction of the alpha-proton to generate a Mg(II)-stabilised enediolate intermediate, and the vinylogous beta-elimination of the 3-OH group is general acid-catalysed by the His-322, accomplishing the anti-elimination of water. The replacement of the leaving group by solvent-derived hydrogen is stereo-random, suggesting that the enol tautomer of oxaloacetate is the product.
Step 1. Lys184 abstracts the alpha proton from the substrate.
Step 2. The intermediate collapses, eliminating water which is formed by abstraction of a proton from His322.
Step 3. Inferred return step.
Step 4. Tautomerisation occurs outside of the enzyme.
Chemical components: inferred reaction step, unimolecular elimination by the conjugate base, dehydration, assisted keto-enol tautomerisation, proton transfer
References: (PMID:17144653); (PMID:16853732); (PMID:8639525); (PMID:7893690); doi:10.1021/ja990500w
